AUH (Homo sapiens): relations recorded in Recon X
The pairs below are inferred automatically from reactions and complexes. Any citations are for those, not for the pair itself.

AUH catalyses a step that follows the step catalysed by ACAA1 [PMID 3597357, 4062874, 8824301, 10502673]; ACAA2 [PMID 3597357, 4062874, 8824301, 10502673]; ACAD10 [PMID 2565344, 3035565, 7558027, 7698750, 8276399, 8824301 and 4 more]; ACAD11 [PMID 2565344, 3035565, 7558027, 7698750, 8276399, 8824301 and 4 more]; ACAD8 [PMID 2565344, 3035565, 7558027, 7698750, 8276399, 8824301 and 4 more]; ACAD9 [PMID 2565344, 3035565, 7558027, 7698750, 8276399, 8824301 and 4 more]; ACADM [PMID 2565344, 3035565, 7558027, 7698750, 8276399, 8824301 and 4 more]; ACADS [PMID 2565344, 3035565, 7558027, 7698750, 8276399, 8824301 and 4 more]; ACADSB [PMID 2565344, 3035565, 7558027, 7698750, 8276399, 8824301 and 4 more]; ENTPD1 [PMID 3081514, 7558027, 9073515]; ENTPD3 [PMID 3081514, 7558027, 9073515]; ENTPD8 [PMID 3081514, 7558027, 9073515]; GCDH [PMID 7558027, 9073515]; HADH [PMID 7558027, 9073515, 17143551, 17143552]; HADHB [PMID 3597357, 4062874, 7558027, 8824301, 9073515, 10502673 and 2 more]; HMGCS2 [PMID 3082934, 7893153, 12434311]; HSD17B10 [PMID 7558027, 9073515, 17143551, 17143552]; MCCC1 [PMID 3082934, 7356336, 11170888, 11181649, 11406611, 11738050 and 2 more]; MCCC2 [PMID 3082934, 7356336, 11170888, 11181649, 11406611, 11738050 and 2 more]; MYO5B [PMID 3597357, 4062874, 8824301, 10502673].
AUH catalyses a step that precedes the step catalysed by ENTPD1 [PMID 3081514, 7558027, 9073515]; ENTPD3 [PMID 3081514, 7558027, 9073515]; ENTPD8 [PMID 3081514, 7558027, 9073515]; HADH [PMID 7558027, 9073515, 17143551, 17143552]; HADHB [PMID 7558027, 9073515, 17143551, 17143552]; HMGCL [PMID 3082934, 8027038, 11129331, 11738050, 12434311]; HSD17B10 [PMID 7558027, 9073515, 17143551, 17143552]; MCCC1 [PMID 3082934, 11181649, 11406611, 12434311]; MCCC2 [PMID 3082934, 11181649, 11406611, 12434311].
AUH controls consumption of (3S)-3-hydroxy-3-methylglutaryl-CoA [PMID 3082934, 12434311]; (R)-3-hydroxybutanoyl-CoA(4-) [PMID 7558027, 9073515]; 3-Hydroxy-2,6-dimethyl-5-methylene-heptanoyl-CoA; acryloyl-CoA(4-) [PMID 8824301]; cis-2-Methyl-5-isopropylhexa-2,5-dienoyl-CoA; crotonoyl-CoA(4-) [PMID 7558027, 9073515]; trans-2-Methyl-5-isopropylhexa-2,5-dienoyl-CoA; trans-3-methylglutaconyl-CoA(5-) [PMID 3082934, 12434311].
AUH controls production of (3S)-3-hydroxy-3-methylglutaryl-CoA [PMID 3082934, 12434311]; (R)-3-hydroxybutanoyl-CoA(4-) [PMID 7558027, 9073515]; 3-Hydroxy-2,6-dimethyl-5-methylene-heptanoyl-CoA; 3-hydroxypropanoyl-CoA(4-) [PMID 8824301]; cis-2-Methyl-5-isopropylhexa-2,5-dienoyl-CoA; crotonoyl-CoA(4-) [PMID 7558027, 9073515]; trans-2-Methyl-5-isopropylhexa-2,5-dienoyl-CoA; trans-3-methylglutaconyl-CoA(5-) [PMID 3082934, 12434311].